Organism: Mus musculus
Source: miRTarBase
Content: experimentally tested microRNA to target interactions; genes are those of the organism named

Repressed targets with strong evidence (2):
- Dock4 (dedicator of cytokinesis 4): Luciferase reporter assay, Western blotting, qRT-PCR, Flow cytometry (site ACUUUACAAUUUUGAAUGU); PMID 36882763
- Runx1 (runt related transcription factor 1): Microarray, qRT-PCR, Western blot; PMID 24792245

Weak evidence from HITS-CLIP, PMID 19536157 (2):
Arhgef15, Ms4a4c

Weak evidence from HITS-CLIP, PMID 21258322 (11):
- 4930563E22Rik (RIKEN cDNA 4930563E22 gene)
- Adamts9 (ADAM metallopeptidase with thrombospondin type 1 motif 9)
- Aqp3 (aquaporin 3)
- Clmn (calmin)
- Dagla (diacylglycerol lipase, alpha)
- Gpd1l (glycerol-3-phosphate dehydrogenase 1-like)
- H2-D1 (histocompatibility 2, D region locus 1)
- Ikzf2 (IKAROS family zinc finger 2)
- Itpk1 (inositol 1,3,4-triphosphate 5/6 kinase)
- Smarca4 (SWI/SNF related, matrix associated, actin dependent regulator of chromatin, subfamily a, member 4)
- Zfp689 (zinc finger protein 689)

Weak evidence from HITS-CLIP, PMID 23142080 (3):
- Ebf3 (early B cell factor 3)
- Nacc1 (nucleus accumbens associated 1, BEN and BTB (POZ) domain containing)
- Lnpk (lunapark, ER junction formation factor)

Weak evidence from HITS-CLIP, PMID 23597149 (1):
- Disp3 (dispatched RND transporter family member 3)

Weak evidence from HITS-CLIP, PMID 25083871 (12):
Bnc2, Trim2, Sgpp1, Rad51d, Magea5, Ap1g1, Spp1, Stk32a, Tulp3, Atp2a2, Osbpl3, Pabir2

microRNA: mmu-miR-181d-5p
